Module: Pyocyanine biosynthesis, chorismate => pyocyanine
KEGG module M00835
Class: Pathway modules > Biosynthesis of other secondary metabolites > Biosynthesis of other bacterial compounds

Reaction steps
1. Chorismate => 2-Amino-2-deoxyisochorismate. 2-Amino-2-deoxyisochorismate + L-Glutamate <=> Chorismate + L-Glutamine (R08956, EC 2.6.1.86); catalysed by 2-amino-4-deoxychorismate synthase (phzE, K13063).
2. 2-Amino-2-deoxyisochorismate => (5S,6S)-6-Amino-5-hydroxycyclohexa-1,3-diene-1-carboxylate. 2-Amino-2-deoxyisochorismate + H2O <=> (5S,6S)-6-Amino-5-hydroxycyclohexa-1,3-diene-1-carboxylate + Pyruvate (R11463, EC 3.3.2.15); catalysed by trans-2,3-dihydro-3-hydroxyanthranilic acid synthase (phzD, K20261).
3. (5S,6S)-6-Amino-5-hydroxycyclohexa-1,3-diene-1-carboxylate => (1R,6S)-6-Amino-5-oxocyclohex-2-ene-1-carboxylate. (5S,6S)-6-Amino-5-hydroxycyclohexa-1,3-diene-1-carboxylate <=> (1R,6S)-6-Amino-5-oxocyclohex-2-ene-1-carboxylate (R09707, EC 5.3.3.17); catalysed by trans-2,3-dihydro-3-hydroxyanthranilate isomerase (phzF, K06998).
4. (1R,6S)-6-Amino-5-oxocyclohex-2-ene-1-carboxylate => (1R,5aS,6R)-4a-Hydroxy-1,4,4a,5,5a,6,9,10a-octahydrophenazine-1,6-dicarboxylate. 2 (1R,6S)-6-Amino-5-oxocyclohex-2-ene-1-carboxylate <=> (1R,5aS,6R)-4a-Hydroxy-1,4,4a,5,5a,6,9,10a-octahydrophenazine-1,6-dicarboxylate + H2O (R11568); catalysed by phenazine biosynthesis protein (phzA_B, K20260).
5. (1R,5aS,6R)-4a-Hydroxy-1,4,4a,5,5a,6,9,10a-octahydrophenazine-1,6-dicarboxylate => (1R,6R)-1,4,5,5a,6,9-Hexahydrophenazine-1,6-dicarboxylate. (1R,5aS,6R)-4a-Hydroxy-1,4,4a,5,5a,6,9,10a-octahydrophenazine-1,6-dicarboxylate <=> (1R,6R)-1,4,5,5a,6,9-Hexahydrophenazine-1,6-dicarboxylate + H2O (R11569); catalysed by phenazine biosynthesis protein (phzA_B, K20260).
6. (1R,6R)-1,4,5,5a,6,9-Hexahydrophenazine-1,6-dicarboxylate => (1R,10aS)-1,4,10,10a-Tetrahydrophenazine-1-carboxylate. (1R,6R)-1,4,5,5a,6,9-Hexahydrophenazine-1,6-dicarboxylate + Oxygen <=> (1R,10aS)-1,4,10,10a-Tetrahydrophenazine-1-carboxylate + Hydrogen peroxide + CO2 (R11570).
7. (1R,10aS)-1,4,10,10a-Tetrahydrophenazine-1-carboxylate => (10aS)-10,10a-Dihydrophenazine-1-carboxylate. (1R,10aS)-1,4,10,10a-Tetrahydrophenazine-1-carboxylate + Oxygen <=> (10aS)-10,10a-Dihydrophenazine-1-carboxylate + Hydrogen peroxide (R11491, EC 1.10.3.16); catalysed by dihydrophenazinedicarboxylate synthase (phzG, K20262).
8. (10aS)-10,10a-Dihydrophenazine-1-carboxylate => 5,10-Dihydrophenazine-1-carboxylate. (10aS)-10,10a-Dihydrophenazine-1-carboxylate <=> 5,10-Dihydrophenazine-1-carboxylate (R11576).
9. 5,10-Dihydrophenazine-1-carboxylate => Phenazine-1-carboxylate. 5,10-Dihydrophenazine-1-carboxylate + Oxygen <=> Phenazine-1-carboxylate + Hydrogen peroxide (R11577).
10. Phenazine-1-carboxylate => 5-Methylphenazine-1-carboxylate. S-Adenosyl-L-methionine + Phenazine-1-carboxylate + H+ <=> S-Adenosyl-L-homocysteine + 5-Methylphenazine-1-carboxylate (R11533, EC 2.1.1.327); catalysed by phenazine-1-carboxylate N-methyltransferase (phzM, K21103).
11. 5-Methylphenazine-1-carboxylate => Pyocyanine. 5-Methylphenazine-1-carboxylate + NADH + Oxygen <=> Pyocyanine + NAD+ + CO2 + H2O (R11346, EC 1.14.13.218); catalysed by 5-methylphenazine-1-carboxylate 1-monooxygenase (phzS, K20940).

Required orthologs, block by block
1. 2-amino-4-deoxychorismate synthase (phzE, K13063)
2. trans-2,3-dihydro-3-hydroxyanthranilic acid synthase (phzD, K20261)
3. trans-2,3-dihydro-3-hydroxyanthranilate isomerase (phzF, K06998)
4. phenazine biosynthesis protein (phzA_B, K20260)
5. dihydrophenazinedicarboxylate synthase (phzG, K20262)
6. phenazine-1-carboxylate N-methyltransferase (phzM, K21103)
7. 5-methylphenazine-1-carboxylate 1-monooxygenase (phzS, K20940)

Logical definition
K13063 K20261 K06998 K20260 K20262 K21103 K20940

Organisms with the complete set
* 23 genomes: Bacteria 23
* Including Pseudomonas aeruginosa PAO1, Pseudomonas aeruginosa PAO1-VE13, Pseudomonas aeruginosa PAO1-VE2, Pseudomonas aeruginosa UCBPP-PA14, Pseudomonas aeruginosa LESB58, Pseudomonas aeruginosa M18

Pathways
* Phenazine biosynthesis (map00405)
* Metabolic pathways (map01100)
* Biosynthesis of secondary metabolites (map01110)

References
* Xu N et al. Trapped intermediates in crystals of the FMN-dependent oxidase PhzG provide insight into the final steps of phenazine biosynthesis. Acta Crystallogr D Biol Crystallogr 69:1403-13 (2013) doi:10.1107/S0907444913008354
* Parsons JF et al. Structural and functional analysis of the pyocyanin biosynthetic protein PhzM from Pseudomonas aeruginosa. Biochemistry 46:1821-8 (2007) doi:10.1021/bi6024403
